One subsystem of Human-GEM, a genome-scale metabolic model of Homo sapiens: 4012 reactions and 533 genes (part 1 of 22).

reaction | equation | compartment | EC | gene rule | PMID
transport of GSH (cytosol to mitochondria) | GSH [cytosol] => GSH [mitochondria] | several | - | SLC25A39 or SLC25A40 | 25637873, 34707288, 35513392
transport of glucosyl-(alpha-D-mannosyl)6-beta-D-mannosyl-diacetylchitobiosyl-L-asparagine (protein) (endoplasmic reticulum to Golgi apparatus) | glucosyl-(alpha-D-mannosyl)6-beta-D-mannosyl-diacetylchitobiosyl-L-asparagine (protein) [endoplasmic reticulum] => glucosyl-(alpha-D-mannosyl)6-beta-D-mannosyl-diacetylchitobiosyl-L-asparagine (protein) [Golgi apparatus] | several | - | - | -
transport of (alpha-D-Glucosyl)3-(alpha-D-mannosyl)8-beta-D-mannosyl-diacetylchitobiosyl-L-asparagine (protein) (endoplasmic reticulum to Golgi apparatus) | (alpha-D-Glucosyl)3-(alpha-D-mannosyl)8-beta-D-mannosyl-diacetylchitobiosyl-L-asparagine (protein) [endoplasmic reticulum] => (alpha-D-Glucosyl)3-(alpha-D-mannosyl)8-beta-D-mannosyl-diacetylchitobiosyl-L-asparagine (protein) [Golgi apparatus] | several | - | - | -
transport of (alpha-D-Glucosyl)2-(alpha-D-mannosyl)8-beta-D-mannosyl-diacetylchitobiosyl-L-asparagine (protein) (endoplasmic reticulum to Golgi apparatus) | (alpha-D-Glucosyl)2-(alpha-D-mannosyl)8-beta-D-mannosyl-diacetylchitobiosyl-L-asparagine (protein) [endoplasmic reticulum] => (alpha-D-Glucosyl)2-(alpha-D-mannosyl)8-beta-D-mannosyl-diacetylchitobiosyl-L-asparagine (protein) [Golgi apparatus] | several | - | - | -
transport of (alpha-D-Glucosyl)-(alpha-D-mannosyl)8-beta-D-mannosyl-diacetylchitobiosyl-L-asparagine (protein) (endoplasmic reticulum to Golgi apparatus) | (alpha-D-Glucosyl)-(alpha-D-mannosyl)8-beta-D-mannosyl-diacetylchitobiosyl-L-asparagine (protein) [endoplasmic reticulum] => (alpha-D-Glucosyl)-(alpha-D-mannosyl)8-beta-D-mannosyl-diacetylchitobiosyl-L-asparagine (protein) [Golgi apparatus] | several | - | - | -
transport of glucosyl-(alpha-D-mannosyl)7-beta-D-mannosyl-diacetylchitobiosyl-L-asparagine, isoform B (protein) (endoplasmic reticulum to Golgi apparatus) | glucosyl-(alpha-D-mannosyl)7-beta-D-mannosyl-diacetylchitobiosyl-L-asparagine, isoform B (protein) [endoplasmic reticulum] => glucosyl-(alpha-D-mannosyl)7-beta-D-mannosyl-diacetylchitobiosyl-L-asparagine, isoform B (protein) [Golgi apparatus] | several | - | - | -
transport of glucosyl-(alpha-D-mannosyl)7-beta-D-mannosyl-diacetylchitobiosyl-L-asparagine, isoform C (protein) (endoplasmic reticulum to Golgi apparatus) | glucosyl-(alpha-D-mannosyl)7-beta-D-mannosyl-diacetylchitobiosyl-L-asparagine, isoform C (protein) [endoplasmic reticulum] => glucosyl-(alpha-D-mannosyl)7-beta-D-mannosyl-diacetylchitobiosyl-L-asparagine, isoform C (protein) [Golgi apparatus] | several | - | - | -
transport of (alpha-D-mannosyl)7-beta-D-mannosyl-diacetylchitobiosyl-L-asparagine, isoform B (protein) (endoplasmic reticulum to Golgi apparatus) | (alpha-D-mannosyl)7-beta-D-mannosyl-diacetylchitobiosyl-L-asparagine, isoform B (protein) [endoplasmic reticulum] => (alpha-D-mannosyl)7-beta-D-mannosyl-diacetylchitobiosyl-L-asparagine, isoform B (protein) [Golgi apparatus] | several | - | - | -
transport of (4Z,7Z,10Z,13Z,16Z,19Z)-docosahexaenoyl-CoA (cytosol to peroxisome) | (4Z,7Z,10Z,13Z,16Z,19Z)-docosahexaenoyl-CoA [cytosol] <=> (4Z,7Z,10Z,13Z,16Z,19Z)-docosahexaenoyl-CoA [peroxisome] | several | - | - | -
transport of (4Z,7Z,10Z,13Z,16Z)-docosapentaenoyl-CoA (cytosol to peroxisome) | (4Z,7Z,10Z,13Z,16Z)-docosapentaenoyl-CoA [cytosol] <=> (4Z,7Z,10Z,13Z,16Z)-docosapentaenoyl-CoA [peroxisome] | several | - | - | -
transport of acetyl-CoA (cytosol to peroxisome) | acetyl-CoA [cytosol] <=> acetyl-CoA [peroxisome] | several | - | - | -
ATP binding cassette subfamily D ((3R)-phytanoyl-CoA) | ATP [cytosol] + 2 H2O [cytosol] + (3R)-phytanoyl-CoA [cytosol] => ADP [cytosol] + CoA [cytosol] + 2 H+ [cytosol] + (3R)-phytanic acid [peroxisome] + Pi [cytosol] | several | - | ABCD3 | 24333844, 33500543
transport of 4(R),8-dimethyl-nonanoyl-CoA (cytosol to peroxisome) | 4(R),8-dimethyl-nonanoyl-CoA [cytosol] <=> 4(R),8-dimethyl-nonanoyl-CoA [peroxisome] | several | - | SCP2 | 1703300
Fatty Acid Transport via Diffusion | (3S)-phytanic acid [extracellular] <=> (3S)-phytanic acid [cytosol] | several | - | - | -
transport of 3alpha,7alpha,12alpha-trihydroxy-5beta-cholestanate (cytosol to endoplasmic reticulum) | 3alpha,7alpha,12alpha-trihydroxy-5beta-cholestanate [cytosol] <=> 3alpha,7alpha,12alpha-trihydroxy-5beta-cholestanate [endoplasmic reticulum] | several | - | SLC27A5 or SLC27A2 | 12543708
3alpha,7alpha-Dihydroxy-5beta-cholestanate:CoA ligase (AMP-forming) | 3alpha,7alpha,12alpha-trihydroxy-5beta-cholestanate [cytosol] <=> 3alpha,7alpha,12alpha-trihydroxy-5beta-cholestanate [mitochondria] | several | - | SLC27A5 or SLC27A2 | 12543708
Lipid, Flip-Flop Intracellular Transport | 3alpha,7alpha,12alpha-trihydroxy-5beta-cholestanate [mitochondria] <=> 3alpha,7alpha,12alpha-trihydroxy-5beta-cholestanate [peroxisome] | several | - | - | 12840657
transport of 3alpha,7alpha,12alpha-trihydroxy-5beta-cholestanate (cytosol to peroxisome) | 3alpha,7alpha,12alpha-trihydroxy-5beta-cholestanate [cytosol] <=> 3alpha,7alpha,12alpha-trihydroxy-5beta-cholestanate [peroxisome] | several | - | - | -
ATP-driven transport of 3alpha,7alpha,12alpha-trihydroxy-5beta-cholestanate (cytosol to peroxisome) | 3alpha,7alpha,12alpha-trihydroxy-5beta-cholestanate [cytosol] + ATP [cytosol] + H2O [cytosol] => 3alpha,7alpha,12alpha-trihydroxy-5beta-cholestanate [peroxisome] + ADP [cytosol] + H+ [cytosol] + Pi [cytosol] | several | - | ABCD3 | 17173541
transport of 25(R)THCA-CoA (cytosol to peroxisome) | 25(R)THCA-CoA [cytosol] <=> 25(R)THCA-CoA [peroxisome] | several | - | CYP8B1 | 12543708
transport of 25(R)THCA-CoA (cytosol to endoplasmic reticulum) | 25(R)THCA-CoA [cytosol] <=> 25(R)THCA-CoA [endoplasmic reticulum] | several | - | CYP8B1 | 12543708
Postulated Transport Reaction | 25(R)THCA-CoA [endoplasmic reticulum] + ATP [endoplasmic reticulum] + H2O [endoplasmic reticulum] => 25(R)THCA-CoA [peroxisome] + ADP [endoplasmic reticulum] + H+ [endoplasmic reticulum] + Pi [endoplasmic reticulum] | several | - | - | 12543708, 17034878
transport of cholate (peroxisome to cytosol) | cholate [peroxisome] => cholate [cytosol] | several | - | SLC27A5 | 12543708
transport of cholate (cytosol to endoplasmic reticulum) | cholate [cytosol] <=> cholate [endoplasmic reticulum] | several | - | - | 15975683
transport of cholate (cytosol to extracellular) | ATP [cytosol] + cholate [cytosol] + H2O [cytosol] => ADP [cytosol] + cholate [extracellular] + H+ [cytosol] + Pi [cytosol] | several | - | ABCB11 or ABCC3 | -
transport of cholate (extracellular to cytosol) | cholate [extracellular] + HCO3- [cytosol] => cholate [cytosol] + HCO3- [extracellular] | several | - | SLCO1A2 or SLCO1B3 or SLCO1B1 | -
transport of glutathionyl-leukotriene C4 (cytosol to extracellular) and noradrenaline (extracellular to cytosol) | glutathionyl-leukotriene C4 [cytosol] + HCO3- [cytosol] + noradrenaline [extracellular] <=> glutathionyl-leukotriene C4 [extracellular] + HCO3- [extracellular] + noradrenaline [cytosol] | several | - | SLCO1A2 or SLCO1B3 | 14579113
transport of glutathionyl-leukotriene C4 (cytosol to extracellular) and serotonin (extracellular to cytosol) | glutathionyl-leukotriene C4 [cytosol] + HCO3- [cytosol] + serotonin [extracellular] <=> glutathionyl-leukotriene C4 [extracellular] + HCO3- [extracellular] + serotonin [cytosol] | several | - | SLCO1A2 or SLCO1B3 | 14579113
transport of acetylcholine (extracellular to cytosol) and glutathionyl-leukotriene C4 (cytosol to extracellular) | acetylcholine [extracellular] + glutathionyl-leukotriene C4 [cytosol] + HCO3- [cytosol] <=> acetylcholine [cytosol] + glutathionyl-leukotriene C4 [extracellular] + HCO3- [extracellular] | several | - | SLCO1A2 or SLCO1B3 | 14579113
transport of acetylcholine (extracellular to cytosol) and S-glutathionyl-2-4-dinitrobenzene (cytosol to extracellular) | acetylcholine [extracellular] + HCO3- [cytosol] + S-glutathionyl-2-4-dinitrobenzene [cytosol] <=> acetylcholine [cytosol] + HCO3- [extracellular] + S-glutathionyl-2-4-dinitrobenzene [extracellular] | several | - | SLCO1B3 | 14579113
transport of acetylcholine (extracellular to cytosol) and S-glutathionyl-ethacrynic acid (cytosol to extracellular) | acetylcholine [extracellular] + HCO3- [cytosol] + S-glutathionyl-ethacrynic acid [cytosol] <=> acetylcholine [cytosol] + HCO3- [extracellular] + S-glutathionyl-ethacrynic acid [extracellular] | several | - | SLCO1A2 or SLCO1B3 | 14579113
transport of acetylcholine (extracellular to cytosol) and GSH (cytosol to extracellular) | acetylcholine [extracellular] + GSH [cytosol] + HCO3- [cytosol] <=> acetylcholine [cytosol] + GSH [extracellular] + HCO3- [extracellular] | several | - | SLCO1A2 and SLCO1B3 | 14579113
transport of acetylcholine (cytosol to extracellular) | acetylcholine [cytosol] <=> acetylcholine [extracellular] | several | - | SLC22A2 or SLC22A3 or SLC22A1 | 12883891
transport of acetylcholine (cytosol to nucleus) | acetylcholine [cytosol] <=> acetylcholine [nucleus] | several | - | - | -
ATP-driven transport of acetylcholine (cytosol to extracellular) | 3 acetylcholine [cytosol] + 2 ATP [cytosol] + 2 H2O [cytosol] => 3 acetylcholine [extracellular] + 2 ADP [cytosol] + 2 H+ [cytosol] + 2 Pi [cytosol] | several | - | SLC18A3 | -
transport of GSH (cytosol to extracellular) and histamine (extracellular to cytosol) | GSH [cytosol] + HCO3- [cytosol] + histamine [extracellular] <=> GSH [extracellular] + HCO3- [extracellular] + histamine [cytosol] | several | - | SLCO1A2 and SLCO1B3 | 14579113
transport of GSH (cytosol to extracellular) and lithocholate (extracellular to cytosol) | GSH [cytosol] + HCO3- [cytosol] + lithocholate [extracellular] <=> GSH [extracellular] + HCO3- [extracellular] + lithocholate [cytosol] | several | - | SLCO1A2 and SLCO1B3 | 11076394, 11076396, 14579113
transport of GSH (cytosol to extracellular) and taurolithocholate (extracellular to cytosol) | GSH [cytosol] + HCO3- [cytosol] + taurolithocholate [extracellular] <=> GSH [extracellular] + HCO3- [extracellular] + taurolithocholate [cytosol] | several | - | SLCO1A2 and SLCO1B3 | 11076394, 11076396, 14579113
transport of glycolithocholate (extracellular to cytosol) and GSH (cytosol to extracellular) | glycolithocholate [extracellular] + GSH [cytosol] + HCO3- [cytosol] <=> glycolithocholate [cytosol] + GSH [extracellular] + HCO3- [extracellular] | several | - | SLCO1A2 and SLCO1B3 | 11076394, 11076396, 14579113
transport of glutathionyl-leukotriene C4 (cytosol to extracellular) and glycolithocholate (extracellular to cytosol) | glutathionyl-leukotriene C4 [cytosol] + glycolithocholate [extracellular] + HCO3- [cytosol] <=> glutathionyl-leukotriene C4 [extracellular] + glycolithocholate [cytosol] + HCO3- [extracellular] | several | - | SLCO1A2 and SLCO1B3 | 11076394, 11076396, 14579113
transport of dopamine (extracellular to cytosol) and glutathionyl-leukotriene C4 (cytosol to extracellular) | dopamine [extracellular] + glutathionyl-leukotriene C4 [cytosol] + HCO3- [cytosol] <=> dopamine [cytosol] + glutathionyl-leukotriene C4 [extracellular] + HCO3- [extracellular] | several | - | SLCO1A2 or SLCO1B3 | 14579113
transport of dopamine (extracellular to cytosol) and S-glutathionyl-2-4-dinitrobenzene (cytosol to extracellular) | dopamine [extracellular] + HCO3- [cytosol] + S-glutathionyl-2-4-dinitrobenzene [cytosol] <=> dopamine [cytosol] + HCO3- [extracellular] + S-glutathionyl-2-4-dinitrobenzene [extracellular] | several | - | SLCO1A2 or SLCO1B3 | 14579113
transport of dopamine (extracellular to cytosol) and S-glutathionyl-ethacrynic acid (cytosol to extracellular) | dopamine [extracellular] + HCO3- [cytosol] + S-glutathionyl-ethacrynic acid [cytosol] <=> dopamine [cytosol] + HCO3- [extracellular] + S-glutathionyl-ethacrynic acid [extracellular] | several | - | SLCO1A2 or SLCO1B3 | 14579113
transport of dopamine (extracellular to cytosol) and GSH (cytosol to extracellular) | dopamine [extracellular] + GSH [cytosol] + HCO3- [cytosol] <=> dopamine [cytosol] + GSH [extracellular] + HCO3- [extracellular] | several | - | SLCO1A2 and SLCO1B3 | 14579113
transport of dopamine (cytosol to extracellular) | dopamine [cytosol] <=> dopamine [extracellular] | several | - | SLC22A2 or SLC22A3 or SLC29A4 or SLC22A1 | 12883891
transport of dopamine (extracellular to cytosol) | dopamine [extracellular] + 2 Na+ [extracellular] => dopamine [cytosol] + 2 Na+ [cytosol] | several | - | SLC6A2 or SLC6A3 | -
transport of dopamine (cytosol to mitochondria) | dopamine [cytosol] + H+ [inner mitochondria] => dopamine [mitochondria] + H+ [mitochondria] | several | - | SLC29A4 | -
transport of dopamine (cytosol to Golgi apparatus) | dopamine [cytosol] <=> dopamine [Golgi apparatus] | several | - | SLC29A4 | -
ATP-driven transport of dopamine (cytosol to extracellular) | 2 ATP [cytosol] + 3 dopamine [cytosol] + 2 H2O [cytosol] => 2 ADP [cytosol] + 3 dopamine [extracellular] + 2 H+ [cytosol] + 2 Pi [cytosol] | several | - | SLC18A1 or SLC18A2 | -
transport of dopamine (extracellular to cytosol) | dopamine [extracellular] + Na+ [extracellular] => dopamine [cytosol] + Na+ [cytosol] | several | - | SLC6A3 | -
Dopa Transport by Ent4 | dopamine [extracellular] + H+ [extracellular] <=> dopamine [cytosol] + H+ [cytosol] | several | - | SLC29A4 | -
transport of GSH (cytosol to extracellular) and ursodeoxycholate (extracellular to cytosol) | GSH [cytosol] + HCO3- [cytosol] + ursodeoxycholate [extracellular] <=> GSH [extracellular] + HCO3- [extracellular] + ursodeoxycholate [cytosol] | several | - | SLCO1A2 and SLCO1B3 | 11076394, 11076396, 14579113
transport of GSH (cytosol to extracellular) and tauroursodeoxycholate (extracellular to cytosol) | GSH [cytosol] + HCO3- [cytosol] + tauroursodeoxycholate [extracellular] <=> GSH [extracellular] + HCO3- [extracellular] + tauroursodeoxycholate [cytosol] | several | - | SLCO1A2 and SLCO1B3 | 11076394, 11076396, 14579113
transport of glycoursodeoxycholate (extracellular to cytosol) and GSH (cytosol to extracellular) | glycoursodeoxycholate [extracellular] + GSH [cytosol] + HCO3- [cytosol] <=> glycoursodeoxycholate [cytosol] + GSH [extracellular] + HCO3- [extracellular] | several | - | SLCO1A2 and SLCO1B3 | 11076394, 11076396, 14579113
transport of glutathionyl-leukotriene C4 (cytosol to extracellular) and glycoursodeoxycholate (extracellular to cytosol) | glutathionyl-leukotriene C4 [cytosol] + glycoursodeoxycholate [extracellular] + HCO3- [cytosol] <=> glutathionyl-leukotriene C4 [extracellular] + glycoursodeoxycholate [cytosol] + HCO3- [extracellular] | several | - | SLCO1A2 and SLCO1B3 | 11076394, 11076396, 14579113
transport of glutathionyl-leukotriene C4 (cytosol to extracellular) and histamine (extracellular to cytosol) | glutathionyl-leukotriene C4 [cytosol] + HCO3- [cytosol] + histamine [extracellular] <=> glutathionyl-leukotriene C4 [extracellular] + HCO3- [extracellular] + histamine [cytosol] | several | - | SLCO1A2 and SLCO1B3 | 14579113
transport of glutathionyl-leukotriene C4 (cytosol to extracellular) and lithocholate (extracellular to cytosol) | glutathionyl-leukotriene C4 [cytosol] + HCO3- [cytosol] + lithocholate [extracellular] <=> glutathionyl-leukotriene C4 [extracellular] + HCO3- [extracellular] + lithocholate [cytosol] | several | - | SLCO1A2 and SLCO1B3 | 11076394, 11076396, 14579113
transport of glutathionyl-leukotriene C4 (cytosol to extracellular) and taurolithocholate (extracellular to cytosol) | glutathionyl-leukotriene C4 [cytosol] + HCO3- [cytosol] + taurolithocholate [extracellular] <=> glutathionyl-leukotriene C4 [extracellular] + HCO3- [extracellular] + taurolithocholate [cytosol] | several | - | SLCO1A2 and SLCO1B3 | 11076394, 11076396, 14579113
transport of glutathionyl-leukotriene C4 (cytosol to extracellular) and ursodeoxycholate (extracellular to cytosol) | glutathionyl-leukotriene C4 [cytosol] + HCO3- [cytosol] + ursodeoxycholate [extracellular] <=> glutathionyl-leukotriene C4 [extracellular] + HCO3- [extracellular] + ursodeoxycholate [cytosol] | several | - | SLCO1A2 and SLCO1B3 | 11076394, 11076396, 14579113
transport of glutathionyl-leukotriene C4 (cytosol to extracellular) and tauroursodeoxycholate (extracellular to cytosol) | glutathionyl-leukotriene C4 [cytosol] + HCO3- [cytosol] + tauroursodeoxycholate [extracellular] <=> glutathionyl-leukotriene C4 [extracellular] + HCO3- [extracellular] + tauroursodeoxycholate [cytosol] | several | - | SLCO1A2 and SLCO1B3 | 11076394, 11076396, 14579113
transport of glutathionyl-leukotriene C4 (cytosol to extracellular) and sulfoglycolithocholate (extracellular to cytosol) | glutathionyl-leukotriene C4 [cytosol] + HCO3- [cytosol] + sulfoglycolithocholate [extracellular] <=> glutathionyl-leukotriene C4 [extracellular] + HCO3- [extracellular] + sulfoglycolithocholate [cytosol] | several | - | SLCO1A2 and SLCO1B3 | 11076394, 11076396, 14579113
transport of glutathionyl-leukotriene C4 (cytosol to extracellular) and sulfotaurolithocholate (extracellular to cytosol) | glutathionyl-leukotriene C4 [cytosol] + HCO3- [cytosol] + sulfotaurolithocholate [extracellular] <=> glutathionyl-leukotriene C4 [extracellular] + HCO3- [extracellular] + sulfotaurolithocholate [cytosol] | several | - | SLCO1A2 and SLCO1B3 | 11076394, 11076396, 14579113
transport of glutathionyl-leukotriene C4 (cytosol to extracellular) and sulfochenodeoxycholate (extracellular to cytosol) | glutathionyl-leukotriene C4 [cytosol] + HCO3- [cytosol] + sulfochenodeoxycholate [extracellular] <=> glutathionyl-leukotriene C4 [extracellular] + HCO3- [extracellular] + sulfochenodeoxycholate [cytosol] | several | - | SLCO1A2 and SLCO1B3 | 11076394, 11076396, 14579113
transport of bilirubin (extracellular to cytosol) and glutathionyl-leukotriene C4 (cytosol to extracellular) | bilirubin [extracellular] + glutathionyl-leukotriene C4 [cytosol] + HCO3- [cytosol] <=> bilirubin [cytosol] + glutathionyl-leukotriene C4 [extracellular] + HCO3- [extracellular] | several | - | SLCO1A2 and SLCO1B3 | 14579113, 11076396
transport of bilirubin (extracellular to cytosol) and GSH (cytosol to extracellular) | bilirubin [extracellular] + GSH [cytosol] + HCO3- [cytosol] <=> bilirubin [cytosol] + GSH [extracellular] + HCO3- [extracellular] | several | - | SLCO1A2 and SLCO1B3 | 11076394, 11076396, 14579113
transport of bilirubin (extracellular to cytosol) and S-glutathionyl-2-4-dinitrobenzene (cytosol to extracellular) | bilirubin [extracellular] + HCO3- [cytosol] + S-glutathionyl-2-4-dinitrobenzene [cytosol] <=> bilirubin [cytosol] + HCO3- [extracellular] + S-glutathionyl-2-4-dinitrobenzene [extracellular] | several | - | SLCO1A2 and SLCO1B3 | 14579113, 11076396
transport of bilirubin (extracellular to cytosol) and S-glutathionyl-ethacrynic acid (cytosol to extracellular) | bilirubin [extracellular] + HCO3- [cytosol] + S-glutathionyl-ethacrynic acid [cytosol] <=> bilirubin [cytosol] + HCO3- [extracellular] + S-glutathionyl-ethacrynic acid [extracellular] | several | - | SLCO1A2 and SLCO1B3 | 14579113, 11076396
transport of bilirubin (cytosol to endoplasmic reticulum) | bilirubin [cytosol] <=> bilirubin [endoplasmic reticulum] | several | - | - | 12883891, 12856180, 11023036, 1554704, 18021224, 4553030, 793184, 8725559, 8781017, 12739169
transport of bilirubin (cytosol to endoplasmic reticulum) | bilirubin [cytosol] + Na+ [cytosol] <=> bilirubin [endoplasmic reticulum] + Na+ [endoplasmic reticulum] | several | - | CP | 11023036, 1554704, 18021224, 4553030, 8725559
transport of noradrenaline (extracellular to cytosol) and S-glutathionyl-2-4-dinitrobenzene (cytosol to extracellular) | HCO3- [cytosol] + noradrenaline [extracellular] + S-glutathionyl-2-4-dinitrobenzene [cytosol] <=> HCO3- [extracellular] + noradrenaline [cytosol] + S-glutathionyl-2-4-dinitrobenzene [extracellular] | several | - | SLCO1A2 or SLCO1B3 | 14579113
transport of noradrenaline (extracellular to cytosol) and S-glutathionyl-ethacrynic acid (cytosol to extracellular) | HCO3- [cytosol] + noradrenaline [extracellular] + S-glutathionyl-ethacrynic acid [cytosol] <=> HCO3- [extracellular] + noradrenaline [cytosol] + S-glutathionyl-ethacrynic acid [extracellular] | several | - | SLCO1A2 or SLCO1B3 | 14579113
transport of S-glutathionyl-2-4-dinitrobenzene (cytosol to extracellular) and serotonin (extracellular to cytosol) | HCO3- [cytosol] + serotonin [extracellular] + S-glutathionyl-2-4-dinitrobenzene [cytosol] <=> HCO3- [extracellular] + serotonin [cytosol] + S-glutathionyl-2-4-dinitrobenzene [extracellular] | several | - | SLCO1A2 or SLCO1B3 | 14579113
transport of S-glutathionyl-ethacrynic acid (cytosol to extracellular) and serotonin (extracellular to cytosol) | HCO3- [cytosol] + serotonin [extracellular] + S-glutathionyl-ethacrynic acid [cytosol] <=> HCO3- [extracellular] + serotonin [cytosol] + S-glutathionyl-ethacrynic acid [extracellular] | several | - | SLCO1A2 or SLCO1B3 | 14579113
transport of histamine (extracellular to cytosol) and S-glutathionyl-2-4-dinitrobenzene (cytosol to extracellular) | HCO3- [cytosol] + histamine [extracellular] + S-glutathionyl-2-4-dinitrobenzene [cytosol] <=> HCO3- [extracellular] + histamine [cytosol] + S-glutathionyl-2-4-dinitrobenzene [extracellular] | several | - | SLCO1A2 and SLCO1B3 | 14579113
transport of histamine (extracellular to cytosol) and S-glutathionyl-ethacrynic acid (cytosol to extracellular) | HCO3- [cytosol] + histamine [extracellular] + S-glutathionyl-ethacrynic acid [cytosol] <=> HCO3- [extracellular] + histamine [cytosol] + S-glutathionyl-ethacrynic acid [extracellular] | several | - | SLCO1A2 and SLCO1B3 | 14579113
transport of GSH (cytosol to extracellular) and sulfoglycolithocholate (extracellular to cytosol) | GSH [cytosol] + HCO3- [cytosol] + sulfoglycolithocholate [extracellular] <=> GSH [extracellular] + HCO3- [extracellular] + sulfoglycolithocholate [cytosol] | several | - | SLCO1A2 and SLCO1B3 | 11076394, 11076396, 14579113
transport of GSH (cytosol to extracellular) and sulfotaurolithocholate (extracellular to cytosol) | GSH [cytosol] + HCO3- [cytosol] + sulfotaurolithocholate [extracellular] <=> GSH [extracellular] + HCO3- [extracellular] + sulfotaurolithocholate [cytosol] | several | - | SLCO1A2 and SLCO1B3 | 11076394, 11076396, 14579113
transport of GSH (cytosol to extracellular) and thyroxine (extracellular to cytosol) | GSH [cytosol] + HCO3- [cytosol] + thyroxine [extracellular] <=> GSH [extracellular] + HCO3- [extracellular] + thyroxine [cytosol] | several | - | SLCO1A2 and SLCO1B3 | 11076394, 11076396, 14579113
transport of GSH (cytosol to extracellular) and triiodothyronine (extracellular to cytosol) | GSH [cytosol] + HCO3- [cytosol] + triiodothyronine [extracellular] <=> GSH [extracellular] + HCO3- [extracellular] + triiodothyronine [cytosol] | several | - | SLCO1A2 and SLCO1B3 | 11076394, 11076396, 14579113
transport of GSH (cytosol to extracellular) and reverse triiodthyronine (extracellular to cytosol) | GSH [cytosol] + HCO3- [cytosol] + reverse triiodthyronine [extracellular] <=> GSH [extracellular] + HCO3- [extracellular] + reverse triiodthyronine [cytosol] | several | - | SLCO1A2 and SLCO1B3 | 11076394, 11076396, 14579113
transport of GSH (cytosol to extracellular) and prostaglandin E2 (extracellular to cytosol) | GSH [cytosol] + HCO3- [cytosol] + prostaglandin E2 [extracellular] <=> GSH [extracellular] + HCO3- [extracellular] + prostaglandin E2 [cytosol] | several | - | SLCO1A2 and SLCO1B3 | 11076394, 11076396, 14579113
transport of GSH (cytosol to extracellular) and leukotriene C4 (extracellular to cytosol) | GSH [cytosol] + HCO3- [cytosol] + leukotriene C4 [extracellular] <=> GSH [extracellular] + HCO3- [extracellular] + leukotriene C4 [cytosol] | several | - | SLCO1B1 | 11076394, 11076396, 14579113
transport of bilirubin-bisglucuronoside (extracellular to cytosol) and GSH (cytosol to extracellular) | bilirubin-bisglucuronoside [extracellular] + GSH [cytosol] + HCO3- [cytosol] <=> bilirubin-bisglucuronoside [cytosol] + GSH [extracellular] + HCO3- [extracellular] | several | - | SLCO1B1 | 11076394, 11076396, 14579113
transport of bilirubin-bisglucuronoside (extracellular to cytosol) and glutathionyl-leukotriene C4 (cytosol to extracellular) | bilirubin-bisglucuronoside [extracellular] + glutathionyl-leukotriene C4 [cytosol] + HCO3- [cytosol] <=> bilirubin-bisglucuronoside [cytosol] + glutathionyl-leukotriene C4 [extracellular] + HCO3- [extracellular] | several | - | SLCO1B1 | 14579113, 11076396
transport of bilirubin-bisglucuronoside (extracellular to cytosol) and S-glutathionyl-2-4-dinitrobenzene (cytosol to extracellular) | bilirubin-bisglucuronoside [extracellular] + HCO3- [cytosol] + S-glutathionyl-2-4-dinitrobenzene [cytosol] <=> bilirubin-bisglucuronoside [cytosol] + HCO3- [extracellular] + S-glutathionyl-2-4-dinitrobenzene [extracellular] | several | - | SLCO1B1 | 14579113, 11076396
transport of bilirubin-bisglucuronoside (extracellular to cytosol) and S-glutathionyl-ethacrynic acid (cytosol to extracellular) | bilirubin-bisglucuronoside [extracellular] + HCO3- [cytosol] + S-glutathionyl-ethacrynic acid [cytosol] <=> bilirubin-bisglucuronoside [cytosol] + HCO3- [extracellular] + S-glutathionyl-ethacrynic acid [extracellular] | several | - | SLCO1B1 | 14579113, 11076396
transport of bilirubin-bisglucuronoside (cytosol to extracellular) | bilirubin-bisglucuronoside [cytosol] <=> bilirubin-bisglucuronoside [extracellular] | several | - | SLC22A10 | 12883891, 12856180, 11023036, 1554704, 18021224, 4553030, 793184, 8725559, 8781017, 12739169
transport of bilirubin-bisglucuronoside (extracellular to cytosol) | bilirubin-bisglucuronoside [extracellular] + HCO3- [cytosol] => bilirubin-bisglucuronoside [cytosol] + HCO3- [extracellular] | several | - | SLCO1B1 | -
Glucuronidated Compound Transport | bilirubin-bisglucuronoside [cytosol] <=> bilirubin-bisglucuronoside [endoplasmic reticulum] | several | - | - | -
transport of bilirubin-bisglucuronoside (endoplasmic reticulum to extracellular) | ATP [endoplasmic reticulum] + bilirubin-bisglucuronoside [endoplasmic reticulum] + H2O [endoplasmic reticulum] => ADP [endoplasmic reticulum] + bilirubin-bisglucuronoside [extracellular] + H+ [endoplasmic reticulum] + Pi [endoplasmic reticulum] | several | - | ABCC2 or ABCC1 or ABCC3 | 16983557, 16847695
transport of lithocholate (extracellular to cytosol) and S-glutathionyl-2-4-dinitrobenzene (cytosol to extracellular) | HCO3- [cytosol] + lithocholate [extracellular] + S-glutathionyl-2-4-dinitrobenzene [cytosol] <=> HCO3- [extracellular] + lithocholate [cytosol] + S-glutathionyl-2-4-dinitrobenzene [extracellular] | several | - | SLCO1A2 and SLCO1B3 | 11076394, 11076396, 14579113
transport of lithocholate (extracellular to cytosol) and S-glutathionyl-ethacrynic acid (cytosol to extracellular) | HCO3- [cytosol] + lithocholate [extracellular] + S-glutathionyl-ethacrynic acid [cytosol] <=> HCO3- [extracellular] + lithocholate [cytosol] + S-glutathionyl-ethacrynic acid [extracellular] | several | - | SLCO1A2 and SLCO1B3 | 11076394, 11076396, 14579113
transport of S-glutathionyl-2-4-dinitrobenzene (cytosol to extracellular) and taurolithocholate (extracellular to cytosol) | HCO3- [cytosol] + S-glutathionyl-2-4-dinitrobenzene [cytosol] + taurolithocholate [extracellular] <=> HCO3- [extracellular] + S-glutathionyl-2-4-dinitrobenzene [extracellular] + taurolithocholate [cytosol] | several | - | SLCO1A2 and SLCO1B3 | 11076394, 11076396, 14579113
transport of S-glutathionyl-ethacrynic acid (cytosol to extracellular) and taurolithocholate (extracellular to cytosol) | HCO3- [cytosol] + S-glutathionyl-ethacrynic acid [cytosol] + taurolithocholate [extracellular] <=> HCO3- [extracellular] + S-glutathionyl-ethacrynic acid [extracellular] + taurolithocholate [cytosol] | several | - | SLCO1A2 and SLCO1B3 | 11076394, 11076396, 14579113
transport of glycolithocholate (extracellular to cytosol) and S-glutathionyl-2-4-dinitrobenzene (cytosol to extracellular) | glycolithocholate [extracellular] + HCO3- [cytosol] + S-glutathionyl-2-4-dinitrobenzene [cytosol] <=> glycolithocholate [cytosol] + HCO3- [extracellular] + S-glutathionyl-2-4-dinitrobenzene [extracellular] | several | - | SLCO1A2 and SLCO1B3 | 11076394, 11076396, 14579113
transport of glycolithocholate (extracellular to cytosol) and S-glutathionyl-ethacrynic acid (cytosol to extracellular) | glycolithocholate [extracellular] + HCO3- [cytosol] + S-glutathionyl-ethacrynic acid [cytosol] <=> glycolithocholate [cytosol] + HCO3- [extracellular] + S-glutathionyl-ethacrynic acid [extracellular] | several | - | SLCO1A2 and SLCO1B3 | 11076394, 11076396, 14579113
transport of S-glutathionyl-2-4-dinitrobenzene (cytosol to extracellular) and ursodeoxycholate (extracellular to cytosol) | HCO3- [cytosol] + S-glutathionyl-2-4-dinitrobenzene [cytosol] + ursodeoxycholate [extracellular] <=> HCO3- [extracellular] + S-glutathionyl-2-4-dinitrobenzene [extracellular] + ursodeoxycholate [cytosol] | several | - | SLCO1A2 and SLCO1B3 | 11076394, 11076396, 14579113
transport of S-glutathionyl-ethacrynic acid (cytosol to extracellular) and ursodeoxycholate (extracellular to cytosol) | HCO3- [cytosol] + S-glutathionyl-ethacrynic acid [cytosol] + ursodeoxycholate [extracellular] <=> HCO3- [extracellular] + S-glutathionyl-ethacrynic acid [extracellular] + ursodeoxycholate [cytosol] | several | - | SLCO1A2 and SLCO1B3 | 11076394, 11076396, 14579113
transport of S-glutathionyl-2-4-dinitrobenzene (cytosol to extracellular) and tauroursodeoxycholate (extracellular to cytosol) | HCO3- [cytosol] + S-glutathionyl-2-4-dinitrobenzene [cytosol] + tauroursodeoxycholate [extracellular] <=> HCO3- [extracellular] + S-glutathionyl-2-4-dinitrobenzene [extracellular] + tauroursodeoxycholate [cytosol] | several | - | SLCO1A2 and SLCO1B3 | 11076394, 11076396, 14579113
transport of S-glutathionyl-ethacrynic acid (cytosol to extracellular) and tauroursodeoxycholate (extracellular to cytosol) | HCO3- [cytosol] + S-glutathionyl-ethacrynic acid [cytosol] + tauroursodeoxycholate [extracellular] <=> HCO3- [extracellular] + S-glutathionyl-ethacrynic acid [extracellular] + tauroursodeoxycholate [cytosol] | several | - | SLCO1A2 and SLCO1B3 | 11076394, 11076396, 14579113
transport of glycoursodeoxycholate (extracellular to cytosol) and S-glutathionyl-2-4-dinitrobenzene (cytosol to extracellular) | glycoursodeoxycholate [extracellular] + HCO3- [cytosol] + S-glutathionyl-2-4-dinitrobenzene [cytosol] <=> glycoursodeoxycholate [cytosol] + HCO3- [extracellular] + S-glutathionyl-2-4-dinitrobenzene [extracellular] | several | - | SLCO1A2 and SLCO1B3 | 11076394, 11076396, 14579113
transport of glycoursodeoxycholate (extracellular to cytosol) and S-glutathionyl-ethacrynic acid (cytosol to extracellular) | glycoursodeoxycholate [extracellular] + HCO3- [cytosol] + S-glutathionyl-ethacrynic acid [cytosol] <=> glycoursodeoxycholate [cytosol] + HCO3- [extracellular] + S-glutathionyl-ethacrynic acid [extracellular] | several | - | SLCO1A2 and SLCO1B3 | 11076394, 11076396, 14579113
transport of S-glutathionyl-2-4-dinitrobenzene (cytosol to extracellular) and sulfoglycolithocholate (extracellular to cytosol) | HCO3- [cytosol] + S-glutathionyl-2-4-dinitrobenzene [cytosol] + sulfoglycolithocholate [extracellular] <=> HCO3- [extracellular] + S-glutathionyl-2-4-dinitrobenzene [extracellular] + sulfoglycolithocholate [cytosol] | several | - | SLCO1A2 and SLCO1B3 | 11076394, 11076396, 14579113
transport of S-glutathionyl-ethacrynic acid (cytosol to extracellular) and sulfoglycolithocholate (extracellular to cytosol) | HCO3- [cytosol] + S-glutathionyl-ethacrynic acid [cytosol] + sulfoglycolithocholate [extracellular] <=> HCO3- [extracellular] + S-glutathionyl-ethacrynic acid [extracellular] + sulfoglycolithocholate [cytosol] | several | - | SLCO1A2 and SLCO1B3 | 11076394, 11076396, 14579113
transport of S-glutathionyl-2-4-dinitrobenzene (cytosol to extracellular) and sulfotaurolithocholate (extracellular to cytosol) | HCO3- [cytosol] + S-glutathionyl-2-4-dinitrobenzene [cytosol] + sulfotaurolithocholate [extracellular] <=> HCO3- [extracellular] + S-glutathionyl-2-4-dinitrobenzene [extracellular] + sulfotaurolithocholate [cytosol] | several | - | SLCO1A2 and SLCO1B3 | 11076394, 11076396, 14579113
transport of S-glutathionyl-ethacrynic acid (cytosol to extracellular) and sulfotaurolithocholate (extracellular to cytosol) | HCO3- [cytosol] + S-glutathionyl-ethacrynic acid [cytosol] + sulfotaurolithocholate [extracellular] <=> HCO3- [extracellular] + S-glutathionyl-ethacrynic acid [extracellular] + sulfotaurolithocholate [cytosol] | several | - | SLCO1A2 and SLCO1B3 | 11076394, 11076396, 14579113
transport of S-glutathionyl-2-4-dinitrobenzene (cytosol to extracellular) and sulfochenodeoxycholate (extracellular to cytosol) | HCO3- [cytosol] + S-glutathionyl-2-4-dinitrobenzene [cytosol] + sulfochenodeoxycholate [extracellular] <=> HCO3- [extracellular] + S-glutathionyl-2-4-dinitrobenzene [extracellular] + sulfochenodeoxycholate [cytosol] | several | - | SLCO1A2 and SLCO1B3 | 11076394, 11076396, 14579113
transport of S-glutathionyl-ethacrynic acid (cytosol to extracellular) and sulfochenodeoxycholate (extracellular to cytosol) | HCO3- [cytosol] + S-glutathionyl-ethacrynic acid [cytosol] + sulfochenodeoxycholate [extracellular] <=> HCO3- [extracellular] + S-glutathionyl-ethacrynic acid [extracellular] + sulfochenodeoxycholate [cytosol] | several | - | SLCO1A2 and SLCO1B3 | 11076394, 11076396, 14579113
transport of GSH (cytosol to extracellular) and thromboxane B2 (extracellular to cytosol) | GSH [cytosol] + HCO3- [cytosol] + thromboxane B2 [extracellular] <=> GSH [extracellular] + HCO3- [extracellular] + thromboxane B2 [cytosol] | several | - | SLCO1B1 | 11076394, 11076396, 14579113
transport of GSH (cytosol to extracellular) and leukotriene E4 (extracellular to cytosol) | GSH [cytosol] + HCO3- [cytosol] + leukotriene E4 [extracellular] <=> GSH [extracellular] + HCO3- [extracellular] + leukotriene E4 [cytosol] | several | - | SLCO1B1 | 11076394, 11076396, 14579113
transport of bilirubin-monoglucuronoside (extracellular to cytosol) and GSH (cytosol to extracellular) | bilirubin-monoglucuronoside [extracellular] + GSH [cytosol] + HCO3- [cytosol] <=> bilirubin-monoglucuronoside [cytosol] + GSH [extracellular] + HCO3- [extracellular] | several | - | SLCO1B1 | 11076394, 11076396, 14579113
transport of bilirubin-monoglucuronoside (extracellular to cytosol) and glutathionyl-leukotriene C4 (cytosol to extracellular) | bilirubin-monoglucuronoside [extracellular] + glutathionyl-leukotriene C4 [cytosol] + HCO3- [cytosol] <=> bilirubin-monoglucuronoside [cytosol] + glutathionyl-leukotriene C4 [extracellular] + HCO3- [extracellular] | several | - | SLCO1B1 | 14579113, 11076396
transport of bilirubin-monoglucuronoside (extracellular to cytosol) and S-glutathionyl-2-4-dinitrobenzene (cytosol to extracellular) | bilirubin-monoglucuronoside [extracellular] + HCO3- [cytosol] + S-glutathionyl-2-4-dinitrobenzene [cytosol] <=> bilirubin-monoglucuronoside [cytosol] + HCO3- [extracellular] + S-glutathionyl-2-4-dinitrobenzene [extracellular] | several | - | SLCO1B1 | 14579113, 11076396
transport of bilirubin-monoglucuronoside (extracellular to cytosol) and S-glutathionyl-ethacrynic acid (cytosol to extracellular) | bilirubin-monoglucuronoside [extracellular] + HCO3- [cytosol] + S-glutathionyl-ethacrynic acid [cytosol] <=> bilirubin-monoglucuronoside [cytosol] + HCO3- [extracellular] + S-glutathionyl-ethacrynic acid [extracellular] | several | - | SLCO1B1 | 14579113, 11076396
transport of bilirubin-monoglucuronoside (cytosol to extracellular) | bilirubin-monoglucuronoside [cytosol] <=> bilirubin-monoglucuronoside [extracellular] | several | - | SLC22A10 | 12883891, 12856180, 11023036, 1554704, 18021224, 4553030, 793184, 8725559, 8781017, 12739169
transport of bilirubin-monoglucuronoside (extracellular to cytosol) | bilirubin-monoglucuronoside [extracellular] + HCO3- [cytosol] => bilirubin-monoglucuronoside [cytosol] + HCO3- [extracellular] | several | - | SLCO1B3 or SLCO1B1 | -
ATP-driven transport of bilirubin-monoglucuronoside (cytosol to extracellular) | ATP [cytosol] + bilirubin-monoglucuronoside [cytosol] + H2O [cytosol] => ADP [cytosol] + bilirubin-monoglucuronoside [extracellular] + H+ [cytosol] + Pi [cytosol] | several | - | ABCC1 | -
Glucuronidated Compound Transport | bilirubin-monoglucuronoside [cytosol] <=> bilirubin-monoglucuronoside [endoplasmic reticulum] | several | - | - | -
transport of bilirubin-monoglucuronoside (endoplasmic reticulum to extracellular) | ATP [endoplasmic reticulum] + bilirubin-monoglucuronoside [endoplasmic reticulum] + H2O [endoplasmic reticulum] => ADP [endoplasmic reticulum] + bilirubin-monoglucuronoside [extracellular] + H+ [endoplasmic reticulum] + Pi [endoplasmic reticulum] | several | - | ABCC2 or ABCC1 | 16983557, 16847695
transport of glutathionyl-leukotriene C4 (cytosol to extracellular) and thyroxine (extracellular to cytosol) | glutathionyl-leukotriene C4 [cytosol] + HCO3- [cytosol] + thyroxine [extracellular] <=> glutathionyl-leukotriene C4 [extracellular] + HCO3- [extracellular] + thyroxine [cytosol] | several | - | SLCO1A2 and SLCO1B3 | 14579113, 11076396
transport of glutathionyl-leukotriene C4 (cytosol to extracellular) and triiodothyronine (extracellular to cytosol) | glutathionyl-leukotriene C4 [cytosol] + HCO3- [cytosol] + triiodothyronine [extracellular] <=> glutathionyl-leukotriene C4 [extracellular] + HCO3- [extracellular] + triiodothyronine [cytosol] | several | - | SLCO1A2 and SLCO1B3 | 14579113, 11076396

Subsystem: Transport reactions